One subsystem of OptFlux repository model iMA871, a genome-scale metabolic model of an organism that the file does not name: 2 reactions and 3 genes.

reaction | equation | compartment | EC | gene rule | PMID
Catalase (catR) | 2 Hydrogen peroxide_H2O2 → Oxygen_O2 + 2 H2O_H2O | extracellular | 1.11.1.6 | g213578 or g55494 | -
Catalase (catR) | 2 Hydrogen peroxide_H2O2 → 2 H2O_H2O + Oxygen_O2 | cytoplasm | 1.11.1.6 | (g206342 or g213578) or g55494 | -

Genes: g213578, g55494, g206342

Subsystem: Oxygen metabolism